A KEGG ortholog group

Pathways:
* Neuroactive ligand-receptor interaction (map04080)
* Pancreatic secretion (map04972)
* Protein digestion and absorption (map04974)
* Influenza A (map05164)

Diseases:
* Hereditary pancreatitis (H00933)

Functional classification:
* KEGG Orthology (KO) > Brite Hierarchies > Protein families: metabolism > Peptidases and inhibitors
* KEGG Orthology (KO) > Brite Hierarchies > Protein families: signaling and cellular processes > Exosome
* Enzymes > 3. Hydrolases > 3.4  Acting on peptide bonds (peptidases) > 3.4.21  Serine endopeptidases > 3.4.21.4  this ortholog
* Peptidases and inhibitors > Serine peptidases > Family S1: chymotrypsin family
* Exosome > Exosomal proteins > Exosomal proteins of other body fluids (saliva and urine)

This ortholog is trypsin.
KEGG ortholog K01312
Symbol: PRSS1_2_3
EC: 3.4.21.4

Genes in model organisms:
* Homo sapiens (human): PRSS1, PRSS2, PRSS3
* Mus musculus (house mouse): Gm2663, Prss3l, Try5, Prss1, Prss2, Prss3, Try4, Try10, Prss1l, Prss3b, 1810009J06Rik
* Drosophila melanogaster (fruit fly): Dmel_CG12350, deltaTry, thetaTry, 2R:complement(11340513..>11341423) etaTry, zetaTry, Dmel_CG12388, betaTry, alphaTry, epsilonTry, CG30025, gammaTry, CG30031, 3L:complement(<3203675..>3204448) CG33159, 3L:complement(3205539..>3206363) CG33160, CG34458, iotaTry, Try29F
* Rattus norvegicus (rat): 102554637, Try5, Prss1, Prss2, Prss3b, 1810009J06Rikl, Prss3bl1, Prss3, Try10, Prss2l1
* Danio rerio (zebrafish): zgc:171509, prss59.2, LOC103908930, prss59.1, zgc:92590, LOC560023, zmp:0000001088, si:dkey-33m11.8, si:dkey-33m11.7, prss1

References:
* Emi M et al. Cloning, characterization and nucleotide sequences of two cDNAs encoding human pancreatic trypsinogens. Gene 41:305-10 (1986) PMID:3011602
* Whitcomb DC and Lowe ME. Human pancreatic digestive enzymes. Dig Dis Sci 52:1-17 (2007) doi:10.1007/s10620-006-9589-z
